alpha-Kdo-(2->6)-lipid IVA (P. gingivalis) (cpd46743) in ModelSEED biochemistry

formula C85H155N2O30P2, charge -5, mass 1747.102; SMILES CCCCCCCCCCCCC[C@@H](O)CC(=O)O[C@H]1[C@H](O)[C@@H](CO[C@@H]2O[C@H](CO[C@]3(C(=O)[O-])C[C@@H](O)[C@@H](O)[C@@H]([C@H](O)CO)O3)[C@@H](OP(=O)([O-])[O-])[C@H](OC(=O)C[C@H](O)CCCCCCCCCC(C)C)[C@H]2NC(=O)C[C@H](O)CCCCCCCCCCCC(C)C)O[C@H](OP(=O)([O-])[O-])[C@@H]1NC(=O)C[C@H](O)CCCCCCCCCCCC(C)C; InChIKey GQDQHEHPNREGHT-WRJFNAOWSA-I

MetaCyc CPD-24238

Formed in:
- CMP-KDO + lipid IVA (P. gingivalis) => CMP + H+ + alpha-Kdo-(2->6)-lipid IVA (P. gingivalis) (rxn59097)
Consumed in:
- CMP-KDO + alpha-Kdo-(2->6)-lipid IVA (P. gingivalis) => CMP + H+ + alpha-Kdo-(2->4)-alpha-Kdo-(2->6)-lipid IVA (P. gingivalis) (rxn60118)